MNXR197842: reaction in the MetaNetX namespace

Reaction: indoxyl (MNXM1368771) + NADP(+) (MNXM5) + H2O (WATER) = H(+) (MNXM1) + indole (MNXM735090) + O2 (MNXM735438) + NADPH (MNXM738702)
Mass and charge balanced.
Compounds:
- indoxyl (MNXM1368771; chebi:17840), C8H7NO, charge 0, SMILES OC1=CNC2=CC=CC=C12
- NADP(+) (MNXM5; chebi:58349), C21H25N7O17P3, charge -3, SMILES NC(=O)C1=CC=C[N+]([C@@H]2O[C@H](COP(=O)([O-])OP(=O)([O-])OC[C@H]3O[C@@H](N4C=NC5=C4N=CN=C5N)[C@H](OP(=O)([O-])[O-])[C@@H]3O)[C@@H](O)[C@H]2O)=C1
- H2O (WATER; mnx:WATER), H2O, charge 0, SMILES [H]O[H]
- H(+) (MNXM1; mnx:PROTON), H, charge 1, SMILES [H+]
- indole (MNXM735090; chebi:16881), C8H7N, charge 0, SMILES C1=CC2=C(C=C1)NC=C2
- O2 (MNXM735438; chebi:15379), O2, charge 0, SMILES O=O
- NADPH (MNXM738702; chebi:57783), C21H26N7O17P3, charge -4, SMILES NC(=O)C1=CN([C@@H]2O[C@H](COP(=O)([O-])OP(=O)([O-])OC[C@H]3O[C@@H](N4C=NC5=C4N=CN=C5N)[C@H](OP(=O)([O-])[O-])[C@@H]3O)[C@@H](O)[C@H]2O)C=CC1
EC numbers: 1.14.16.-

The same reaction in each source database:
- KEGG R02339: Indole + Oxygen + NADPH + H+ <=> Indoxyl + H2O + NADP+
